# probable transcriptional regulator (PA3225)

Organism: Pseudomonas aeruginosa PAO1
Location: Cytoplasmic
General function: regulation of transcription, DNA-templated
Specific function: sequence-specific DNA binding transcription factor activity

## Gene Ontology
Function: sequence-specific DNA binding transcription factor activity
Process: regulation of transcription, DNA-templated